PIP2 (SGD:S000005890)
GO-CAM causal activity model. Organism: Saccharomyces cerevisiae S288C.

Annotated activities:
- PIP2 has DNA-binding transcription activator activity, RNA polymerase II-specific; input POX1; part of cellular response to oleic acid [mutant phenotype: PMID 8972187]
- PIP2 acts in positive regulation of transcription by RNA polymerase II (happens during cellular response to oleic acid; input POT1; input POX1) [mutant phenotype: PMID 8972187]
- PIP2 acts in positive regulation of fatty acid beta-oxidation [mutant phenotype: PMID 8670793]
- PIP2 acts in positive regulation of transcription by RNA polymerase II (happens during cellular response to oleic acid; input CTA1; input POT1) [mutant phenotype: PMID 8670793]
- PIP2 acts in positive regulation of transcription by RNA polymerase II (happens during cellular response to oleic acid; input PIP2) [genetic interaction, mutant phenotype: PMID 9288897]
- PIP2 has zinc ion binding [automatically integrated combinatorial: PMID 30358795]
Other statements:
- PIP2 (contributes to DNA-binding transcription activator activity, RNA polymerase II-specific (part of cellular response to oleic acid; input CTA1; input POT1)) [direct assay: PMID 10428786]
- PIP2 (contributes to RNA polymerase II cis-regulatory region sequence-specific DNA binding (part of cellular response to oleic acid; input POX1; input POT1)) [direct assay: PMID 9288897]
- PIP2 (part of Pip2-Oaf1 complex) [physical interaction: PMID 8972187]